Excessive reactive oxygen species production leading to mortality (4)
Adverse outcome pathway 330, AOP-Wiki. Short name: Excessive ROS leading to mortality (4)

Events in order:
1. Molecular initiating event: Increase, Reactive oxygen species [cellular level]
2. Key event: Increase, Oxidative DNA damage [molecular level]
3. Key event: Increase, DNA double-strand breaks [molecular level]
4. Key event: Increase, Apoptosis [cellular level]
5. Adverse outcome: Increase, Mortality [individual level]

Causal links:
- Increase, Reactive oxygen species leads to Increase, Oxidative DNA damage (adjacent)
- Increase, Oxidative DNA damage leads to Increase, DNA double-strand breaks (adjacent)
- Increase, DNA double-strand breaks leads to Increase, Apoptosis (adjacent)
- Increase, Apoptosis leads to Increase, Mortality (adjacent)

Prototypical stressors: Ultraviolet B radiation; Gamma radiation

Taxa (evidence): Daphnia magna
Life stages: All life stages
Sex: Unspecific

Regulatory relevance (Increase, Mortality):
The Adverse Outcome is highly significant from a regulatory point of view. It is employed as regulatory endpoint in most studies assessing the toxicity of stressors.